Reaction: dolichyl phosphate (MNXM1107957) + G00148 (MNXM9301) = dolichyl beta-D-mannosyl phosphate (MNXM733595) + G00147 (MNXM9300)
Not balanced or not checked.
Compounds:
- dolichyl phosphate (MNXM1107957; chebi:16214), C25H45O4P, charge 0, SMILES CC(C)=CCC/C(C)=C/CC/C(C)=C/CC/C(C)=C\CCC(C)CCOP(=O)(O)O
- G00148 (MNXM9301; keggG:G00148)
- dolichyl beta-D-mannosyl phosphate (MNXM733595; chebi:17624), C31H55O9P, charge 0, SMILES CC(C)=CCC/C(C)=C/CC/C(C)=C/CC/C(C)=C\CCC(C)CCOP(=O)(O)O[C@@H]1O[C@H](CO)[C@@H](O)[C@H](O)[C@@H]1O
- G00147 (MNXM9300; seedM:cpd30050)

The same reaction in each source database:
- ModelSEED: Dolichyl phosphate D-mannose + G00147 = Dolichyl phosphate + G00148

Names: CHLREDRAFT_142782 hypothetical protein  [SP:A8I707_CHLRE]; CHLREDRAFT_142782 hypothetical protein [SP:A8I707_CHLRE]; R_R05921_c

Source identifiers: ModelSEED rxn34312
MetaNetX MNXR180631
